A drug

Properties
* Formula: C16H16ClN3O3S
* Exact mass: 365.0601
* Mol weight: 365.84

Efficacy
* Antihypertensive, Diuretic, Na+-Cl- symport inhibitor

Diseases
* Hypertension

Targets
* SLC12A3 (TSC)

Class
* Cardiovascular agent
* DG03231  Antihypertensive
* DG02992  Thiazide related diuretic
* DG01690  Sulfonamide diuretic
* DG02992  Thiazide related diuretic

This drug is Indapamide (JP18/USP).
KEGG drug D00345
Also called: Lozol (TN); Natrix (TN)

Products
* INDAPAMIDE (ANI Pharmaceuticals), INDAPAMIDE (Actavis Pharma), INDAPAMIDE (Bryant Ranch Prepack), INDAPAMIDE (Bryant Ranch Prepack), INDAPAMIDE (Bryant Ranch Prepack), INDAPAMIDE (Bryant Ranch Prepack), INDAPAMIDE (Bryant Ranch Prepack), INDAPAMIDE (Direct_Rx), INDAPAMIDE (Golden State Medical Supply), INDAPAMIDE (Preferred Pharmaceuticals), INDAPAMIDE (Rising Pharma Holdings)

Classification
* Anatomical Therapeutic Chemical (ATC) classification > C CARDIOVASCULAR SYSTEM > C03 DIURETICS > C03B LOW-CEILING DIURETICS, EXCL. THIAZIDES > C03BA Sulfonamides, plain > C03BA11 Indapamide
* USP drug classification > Cardiovascular Agents > Diuretics, Thiazide > Indapamide
* Therapeutic category of drugs in Japan > 2  Agents affecting individual organs > 21  Cardiovascular agents > 214  Antihypertensives > 2149  Others
* Drug groups > Cardiovascular agent > DG03231  Antihypertensive > DG02992  Thiazide related diuretic > DG00269  Indapamide
* Drug groups > Cardiovascular agent > DG01690  Sulfonamide diuretic > DG02992  Thiazide related diuretic > DG00269  Indapamide
* Drug classes > Cardiovascular agent > DG02992  Thiazide related diuretic
* Drug classes > Cardiovascular agent > DG03231  Antihypertensive
* Target-based classification of drugs > Transporters > Solute carrier family > SLC12 > SLC12A3 (TSC)
* Drugs listed in the Japanese Pharmacopoeia > Chemicals

Comment
* Sulfonamide derivative
* Therapeutic category: 2149
* ATC code: C03BA11
* Chemical structure group: DG00269
* Product (DG00269): D00345<JP/US>

Cross-references
* CAS: 26807-65-8
* PubChem: 7847411
* LigandBox: D00345
* NIKKAJI: J10.425F
